Organism: Homo sapiens

Complexes listed under this subunit:
1. [this subunit] x2 [PDB; PDB:2hv7, PDB:2hv6]
2. calcium channel complex: ATP2A1, FKBP1B, AKAP6, [this subunit], SESTD1, RYR2, TRPC4, TRPC5 [Compleat; PMID 10830164, 11402072]

Subunit: PTPA